Text mining of the figure suggests these Homo sapiens genes: BTN3A1, BTN3A2, PPL, RHOB

Caption: Proposed integrated model of BTN3A1 modifications induced by phosphoantigens and leading to the antigenic activation of Vγ9Vδ2 T lymphocytes. Intracellular accumulation of pAg could originate from a dysregulation of the Self mevalonate (MVA) pathway in pathological situations (e.g., cancer, infections) and/or be from exogenous origin (e.g., pathogens). In some situations, negatively charged pAg would need to be routed (e.g., import/export) via active processes (e.g., ABC transporters). pAg would then bind to intracellular parts of butyrophilin molecules (e.g., B30.2 ± juxtamembrane domains) at different sub-cellular locations during synthesis and routing steps of the molecules (e.g., ER, cell membrane). The binding of pAg to butyrophilins induces structural modifications that affect the dynamics of the molecules (e.g., membrane diffusion) and the immunological visibility of these molecules. Accordingly, the transition from resting to activatory state of these molecular complexes might also be linked to the nature of the multimerization of BTN3A1 glycoproteins (e.g., homodimers, heterodimers). The contribution of additional partner molecules, some of them being species-specific, regulating actin cytoskeleton modifications (e.g., RhoB, PPL) might also be important. The mechanisms that drive this unique antigenic activation process of human Vγ9Vδ2 T lymphocytes sensing these subtle molecular changes though a specific, contact-, and Vγ9Vδ2 TCR-dependent process remain a major conundrum. The question marks (?) refer to unsolved or yet unclear issues.
Paper: Towards Deciphering the Hidden Mechanisms That Contribute to the Antigenic Activation Process of Human Vγ9Vδ2 T Cells. Lola Boutin, et al. Front Immunol. 2018;9:828. PMC5919976, F4
Pathway figure: Proposed integrated model of BTN3A1 modifications induced by phosphoantigens and leading to the antigenic activation of VG9VD2 T lymphocytes
